methylhalides biosynthesis (plants)

Source: MetaCyc pathway diagram

Identifier: PWY-6730

Processes:
1. SAM + chloride => SAH + methyl chloride
   catalysed by: methyl halide transferase; Hmt; S-adenosyl-L-methionine:halide/bisulfide methyltransferase
2. bromide + SAM => SAH + methyl bromide
   catalysed by: Hmt; methyl halide transferase
3. iodide + SAM => methyl iodide + SAH
   catalysed by: halide ion methyltransferase; methyl halide transferase; Hmt
